Emerging RNA-Binding Activity of cGAS in Innate Antiviral Response
Roles of Emerging RNA-Binding Activity of cGAS in Innate Antiviral Response. Yuying Ma, et al. Front Immunol. 2021;12:741599. PMC8660693, F1

The cytosolic DNA-activated cGAS-STING pathway. The recognition of free dsDNA in the cytoplasm by cGAS activates the production of 2’-3’-cGAMP, a natural ligand of ER-resident STING. The binding of 2’-3’-cGAMP to STING results in its translocation to the ER-Golgi intermediate compartment (ERGIC) and the Golgi apparatus. The relocated STING activates TBK1 and IKK. First, activated TBK1 phosphorylates STING, which consequently recruits and phosphorylates IRF3. The phosphorylated activated IRF3 dimerizes and enters the nucleus to initiate transcription of type I IFN. In addition, activated IKK results in the activation and nuclear transport of NF-κB to induce the expression of type I IFN and inflammatory cytokines such as TNF and IL-6. The interaction between cGAS and nucleosomes prevents the activation of cGAS. Notably, nuclear cGAS suppresses homologous recombination and promotes tumorigenesis.

Automatic matches of the figure's words to Homo sapiens gene names (unchecked): CGAS, IRF3, TNF
